EIF2AK3 (eukaryotic translation initiation factor 2-alpha kinase 3)
Signalling relations curated in SPIKE. Organism: Homo sapiens.

- Upstream: HSPA5 inhibits (-) EIF2AK3 by physical interaction [Gorman 2008, PMID 18624755]
- Downstream: EIF2AK3 activates (+) NFE2L2 by phosphorylation [Cullinan 2003, PMID 14517290]
- Downstream: EIF2AK3 activates (+) BIRC3 by indirect. Translational regulation by e2f alph sununit phosphrylation, that is in the oposite direction of the general inhibition of translation caused by this specific phosphorylation. [Hamanaka 2009, PMID 19029953]
- Downstream: EIF2AK3 activates (+) BIRC2 by indirect. Translational regulation by e2f alph sununit phosphrylation, that is in the oposite direction of the general inhibition of translation caused by this specific phosphorylation. [Hamanaka 2009, PMID 19029953]
- Downstream: EIF2AK3 activates (+) SLC7A1 by indirect. Translational regulation by e2f alph sununit phosphrylation, that is in the oposite direction of the general inhibition of translation caused by this specific phosphorylation. [Hamanaka 2009, PMID 19029953]
- Downstream: EIF2AK3 activates (+) ATF4 by indirect. Translational regulation by e2f alph sununit phosphrylation, that is in the oposite direction of the general inhibition of translation caused by this specific phosphorylation. [Hamanaka 2009, PMID 19029953] [Klann 2004, PMID 15550948]
- Downstream: EIF2AK3 inhibits (-) EIF2A by phosphorylation [Ungureanu 2006, PMID 16595687]
- Downstream: EIF2AK3 inhibits (-) APAF1 by indirect [Ungureanu 2006, PMID 16595687]
- Interacts with: HSPA5 (Y2H) [PMID 11907036, 17145710]; PLSCR4 (IP) [PMID 11907036]; EIF2AK3 [PMID 11907036]; EIF2AK3 [PMID 11907036]; HSP90B1 (Y2H) [PMID 17145710]; NFE2L2 [PMID 14517290]; BCL6 (Y2H) [PMID 17145710]; CDK2AP2 (Y2H) [PMID 16169070]